L-glutamate biosynthesis II (MetaCyc pathway; reactions matched in BKMS-react)

- alanine dehydrogenase (EC 1.4.1.1) [Bacillus subtilis subsp. subtilis str. 168 ald]; glutamate synthase (NADH) (EC 1.4.1.14) [Saccharomyces cerevisiae S288C GLT1; Arabidopsis thaliana GLT1]; glutamate dehydrogenase (EC 1.4.1.2) [Saccharomyces cerevisiae S288C GDH2; Bacillus subtilis subsp. subtilis str. 168 rocG, gudB]; aspartate dehydrogenase (EC 1.4.1.21); secondary-alkyl amine dehydrogenase [NAD(P)+] (EC 1.4.1.28); glutamate dehydrogenase [NAD(P)+] (EC 1.4.1.3) [Homo sapiens GLUD1, GLUD2; Mus musculus Glud1; Arabidopsis thaliana GDH1, GDH2, GSH3]; glutamate dehydrogenase (NADP+) (EC 1.4.1.4) [Saccharomyces cerevisiae S288C GDH1, GDH3; Escherichia coli K-12 gdhA]; L-amino-acid dehydrogenase (EC 1.4.1.5): L-glutamate + H2O + NAD+ = 2-oxoglutarate + NH3 + NADH + H+
   note: NADPH (ec 1.4.1.3 and 1.4.1.4, see R00248); natural substrates
   ids: KEGG R00243; MetaCyc GLUTAMATE-DEHYDROGENASE-NADP+-RXN_WOP,GLUTAMATE-DEHYDROGENASE-RXN; SABIO-RK 755; BRENDA BR36868
- glutamate synthase (NADPH) (EC 1.4.1.13) [Escherichia coli K-12 gltB, gltD; Bacillus subtilis subsp. subtilis str. 168 gltA, gltB]; glutamate dehydrogenase (EC 1.4.1.2) [Saccharomyces cerevisiae S288C GDH2; Bacillus subtilis subsp. subtilis str. 168 rocG, gudB]; aspartate dehydrogenase (EC 1.4.1.21); glutamate dehydrogenase [NAD(P)+] (EC 1.4.1.3) [Homo sapiens GLUD1, GLUD2; Mus musculus Glud1; Arabidopsis thaliana GDH1, GDH2, GSH3]; glutamate dehydrogenase (NADP+) (EC 1.4.1.4) [Saccharomyces cerevisiae S288C GDH1, GDH3; Escherichia coli K-12 gdhA]; no enzyme assigned: L-glutamate + H2O + NADP+ = 2-oxoglutarate + NH3 + NADPH + H+
   note: NADH (ec 1.4.1.3, see R00243); natural substrates
   ids: KEGG R00248; MetaCyc GLUTAMATE-DEHYDROGENASE-NADP+-RXN,GLUTDEHYD-RXN,RXN-20084; SABIO-RK 757; BRENDA BR36869,BS397591_WOP
Gene names in square brackets are Swiss-Prot proteins with that EC number.